RHEA:52212: acetochlor + 2 reduced [2Fe-2S]-[ferredoxin] + O2 + 2 H(+) = N-(2-ethyl-6-methylphenyl)-2-chloroacetamide + ethyl formate + 2 oxidized [2Fe-2S]-[ferredoxin] + H2O

Left side:
- acetochlor: CHEBI:2394; formula C14H20ClNO2, charge 0; SMILES CCOCN(C(=O)CCl)c1c(C)cccc1CC
- O2 [dioxygen]: CHEBI:15379; formula O2, charge 0; SMILES O=O
- 2 x reduced [2Fe-2S]-[ferredoxin]: GENERIC:10001; reactive part [2Fe-2S](1+) (CHEBI:33738)
- 2 x H(+) [hydron]: CHEBI:15378; formula H, charge 1; SMILES [H+]
Right side:
- N-(2-ethyl-6-methylphenyl)-2-chloroacetamide: CHEBI:136494; formula C11H14ClNO, charge 0; SMILES CCc1cccc(C)c1NC(=O)CCl
- ethyl formate: CHEBI:52342; formula C3H6O2, charge 0; SMILES CCOC=O
- H2O [water]: CHEBI:15377; formula H2O, charge 0; SMILES O
- 2 x oxidized [2Fe-2S]-[ferredoxin]: GENERIC:10000; reactive part [2Fe-2S](2+) (CHEBI:33737)
Reaction SMILES (left to right): CCOCN(C(=O)CCl)C1=C(CC)C=CC=C1C.S1[Fe]S[Fe+]1.S1[Fe]S[Fe+]1.O=O.[H+].[H+]>>CCC1=C(NC(=O)CCl)C(C)=CC=C1.[H]C(=O)OCC.S1[Fe+]S[Fe+]1.S1[Fe+]S[Fe+]1.[H]O[H]
Status: approved, chemically balanced.
Cross-references: MetaCyc RXN-17549

Enzymes curated in Swiss-Prot (1 proteins, 1 organisms):
- Rhizorhabdus wittichii (strain DC-6 / KACC 16600) (Sphingomonas wittichii): cndA, Chloroacetanilide N-alkylformylase, oxygenase component (A0A059WLZ7; experimental; PMID:24928877)

Literature: PMID:24928877
